*Oxidative phosphorylation in Leishmania major strain Friedlin
Subsystem of OptFlux repository model iAC560, a genome-scale metabolic model of Leishmania major strain Friedlin. It holds 13 reactions and 55 genes.

reaction | equation | compartment | EC | gene rule | PMID
ATPase, cytosolic | ATP [cytosol] + H2O [cytosol] -> ADP [cytosol] + Phosphate [cytosol] + H [extracellular_space] | several | 3.6.3.6 | LmjF18.1510 or LmjF18.1520 | -
ATP synthase, Acidocalcisome | 3 H [cytosol] + ADP [acidocalcisome] + Phosphate [acidocalcisome] -> ATP [acidocalcisome] + 2 H [acidocalcisome] + H2O [acidocalcisome] | several | 3.6.3.14 | (LmjF21.1340 and LmjF21.1790 and LmjF23.0130 and LmjF28.1160 and LmjF30.3660 and LmjF34.3670 and LmjF05.1140 and LmjF28.2430 and LmjF18.0560 and LmjF35.0700 and LmjF36.3100 and LmjF12.0520 and LmjF23.0340 and LmjF23.1510) or (LmjF21.1340 and LmjF21.1800 and LmjF23.0130 and LmjF28.1160 and LmjF30.3660 and LmjF34.3670 and LmjF05.1140 and LmjF28.2430 and LmjF18.0560 and LmjF35.0700 and LmjF36.3100 and LmjF12.0520 and LmjF23.0340 and LmjF23.1510) | -
ATP synthase, mitochondrial | 3 H [cytosol] + ADP [mitochondria] + Phosphate [mitochondria] -> ATP [mitochondria] + 2 H [mitochondria] + H2O [mitochondria] | several | 3.6.3.14 | (LmjF05.0500 and LmjF25.1170 and LmjF21.0740 and LmjF30.3600 and LmjF21.1770) or (LmjF05.0500 and LmjF25.1170 and LmjF24.0630 and LmjF30.3600 and LmjF21.1770) or (LmjF05.0500 and LmjF25.1170 and LmjF26.0460 and LmjF30.3600 and LmjF21.1770) or (LmjF05.0500 and LmjF25.1180 and LmjF21.0740 and LmjF30.3600 and LmjF21.1770) or (LmjF05.0500 and LmjF25.1180 and LmjF24.0630 and LmjF30.3600 and LmjF21.1770) or (LmjF05.0500 and LmjF25.1180 and LmjF26.0460 and LmjF30.3600 and LmjF21.1770) or (LmjF05.0510 and LmjF25.1170 and LmjF21.0740 and LmjF30.3600 and LmjF21.1770) or (LmjF05.0510 and LmjF25.1170 and LmjF24.0630 and LmjF30.3600 and LmjF21.1770) or (LmjF05.0510 and LmjF25.1170 and LmjF26.0460 and LmjF30.3600 and LmjF21.1770) or (LmjF05.0510 and LmjF25.1180 and LmjF21.0740 and LmjF30.3600 and LmjF21.1770) or (LmjF05.0510 and LmjF25.1180 and LmjF24.0630 and LmjF30.3600 and LmjF21.1770) or (LmjF05.0510 and LmjF25.1180 and LmjF26.0460 and LmjF30.3600 and LmjF21.1770) | -
calcium transport via ABC system | ATP [cytosol] + H2O [cytosol] + Calcium [extracellular_space] -> ADP [cytosol] + Calcium [cytosol] + H [cytosol] + Phosphate [cytosol] | several | 3.6.3, 3.6.3.8 | LmjF04.0010 | -
vacuolar-type Ca2+-ATPase | ATP [acidocalcisome] + Calcium [acidocalcisome] + H2O [acidocalcisome] -> Calcium [cytosol] + ADP [acidocalcisome] + H [acidocalcisome] + Phosphate [acidocalcisome] | several | 3.6.3.8 | LmjF07.0650 and LmjF07.0630 | -
NADH dehydrogenase, cytosolic/mitochondrial | H [cytosol] + Nicotinamide adenine dinucleotide reduced [cytosol] + Ubiquinone 6 [mitochondria] -> NAD+ [cytosol] + Ubiquinol 6 [mitochondria] | several | 1.6.99.3 | LmjF36.5380 and LmjF27.0290 and LmjF18.1480 and LmjF27.0740 and LmjF05.0980 and LmjF17.0270 | -
NADH:ubiquinone oxidoreductase | H + Nicotinamide adenine dinucleotide reduced + Ubiquinone -> NAD+ + Ubiquinol | mitochondria | 1.6.5.3 | LmjF27.0290 and LmjF18.1480 and LmjF27.0740 and LmjF05.0980 and LmjF17.0270 | -
inorganic diphosphatase | H2O + Diphosphate -> H + 2 Phosphate | cytosol | 3.6.1.1 | LmjF03.0910 | -
inorganic diphosphatase (one proton translocation) | H2O [cytosol] + Diphosphate [cytosol] -> 2 Phosphate [cytosol] + H [extracellular_space] | several | 3.6.1.1 | LmjF31.1220 | -
vacuolar-type inorganic diphosphatase (one proton translocation) | H2O [cytosol] + Diphosphate [cytosol] -> 2 Phosphate [cytosol] + H [acidocalcisome] | several | 3.6.1.1 | LmjF11.0210 | -
succinate dehydrogenase (ubiquinone-6), mitochondrial | Ubiquinone 6 + Succinate <-> Fumarate + Ubiquinol 6 | mitochondria | 1.3.5.1 | LmjF15.0990 | -
cytochrome c oxidase, mitochondrial ( 6 protons) | 4 Ferrocytochrome c [mitochondria] + 10 H [mitochondria] + O2 [mitochondria] -> 6 H [cytosol] + 4 Ferricytochrome c [mitochondria] + 2 H2O [mitochondria] | several | 1.9.3.1 | LmjF36.6995 and LmjF23.0370 and LmjF03.0100 and LmjF28.2680 and LmjF03.0740 and LmjF12.0670 and LmjF26.1710 and LmjF21.1710 and LmjF25.1130 and LmjF31.1570 and LmjF04.1130 and LmjF20.0840 | -
ubiquinol-6 cytochrome c reductase | 2 Ferricytochrome c [mitochondria] + 1.5 H [mitochondria] + Ubiquinol 6 [mitochondria] -> 3.5 H [cytosol] + 2 Ferrocytochrome c [mitochondria] + Ubiquinone 6 [mitochondria] | several | 1.10.2.2 | LmjF07.0060 and LmjF31.2580 and LmjF35.1380 and LmjF35.1540 | -